Olfr676 (MGI:MGI:3030510)
GO-CAM causal activity model. Organism: Mus musculus.

Annotated activities:
- Or52e7 acts causally upstream of or within sensory perception of smell [PMID 14611657]
- Or52e7 acts causally upstream of or within G protein-coupled receptor signaling pathway [PMID 14611657]
- Or52e7 has olfactory receptor activity [PMID 14611657]
Other statements:
- Or52e7 (located in membrane) [PMID 14611657]